Organism: Mycobacterium sp. (strain MCS)

Sub-pathway: riboflavin from 2-hydroxy-3-oxobutyl phosphate and 5-amino-6-(D-ribitylamino)uracil
Step 1 of 2: 6,7-dimethyl-8-ribityllumazine synthase, gene ribH (Mmcs_2391), UniProt Q1B9D5, EC 2.5.1.78
  (2S)-2-hydroxy-3-oxobutyl phosphate + 5-amino-6-(D-ribitylamino)uracil = 6,7-dimethyl-8-(1-D-ribityl)lumazine + phosphate + 2 H2O + H(+) [RHEA:26152]
  Function: Catalyzes the formation of 6,7-dimethyl-8-ribityllumazine by condensation of 5-amino-6-(D-ribitylamino)uracil with 3,4-dihydroxy-2-butanone 4-phosphate. This is the penultimate step in the biosynthesis of riboflavin.
  Evidence for the pathway: by sequence model

Pathway: riboflavin biosynthesis (cofactor biosynthesis) in Mycobacterium sp. (strain MCS).
